Possible Homo sapiens genes, matched automatically to the figure's text: ISCU, FES, WDTC1

Caption: ISCU deficiency leads to major reprogramming of cellular metabolism. Crooks et al. () discover that ISCU-induced Fe-S cluster deficiency diverts cellular carbon flux toward fatty acid biosynthesis, a condition leading to lipid droplet accumulation (pathway highlighted in red) as encountered in several human pathologies.
Paper: A missed Fe-S cluster handoff causes a metabolic shakeup. Olivier Berteau. J Biol Chem. 2018 May 25;293(21):8312-8313. PMC5971438, F1
Pathway figure: ISCU deficiency leads to major reprogramming of cellular metabolism
